MNXR115731: 3-oxocholoyl-CoA Delta4-oxidoreductase

Reaction: 7alpha,12alpha-dihydroxy-3-oxochol-24-oyl-CoA (MNXM10094) + NAD(+) (MNXM8) = NADH (MNXM10) + H(+) (MNXM1) + 7alpha,12alpha-dihydroxy-3-oxochol-4-en-24-oyl-CoA (MNXM8125)
Mass and charge balanced.
Compounds:
- 7alpha,12alpha-dihydroxy-3-oxochol-24-oyl-CoA (MNXM10094; chebi:136700), C45H68N7O20P3S, charge -4, SMILES C[C@H](CCC(=O)SCCNC(=O)CCNC(=O)[C@H](O)C(C)(C)COP(=O)([O-])OP(=O)([O-])OC[C@H]1O[C@@H](N2C=NC3=C2N=CN=C3N)[C@H](O)[C@@H]1OP(=O)([O-])[O-])[C@H]1CC[C@H]2[C@@H]3[C@H](O)C[C@@H]4CC(=O)CC[C@]4(C)[C@H]3C[C@H](O)[C@]12C
- NAD(+) (MNXM8; chebi:57540), C21H26N7O14P2, charge -1, SMILES NC(=O)C1=CC=C[N+]([C@@H]2O[C@H](COP(=O)([O-])OP(=O)([O-])OC[C@H]3O[C@@H](N4C=NC5=C4N=CN=C5N)[C@H](O)[C@@H]3O)[C@@H](O)[C@H]2O)=C1
- NADH (MNXM10; chebi:57945), C21H27N7O14P2, charge -2, SMILES NC(=O)C1=CN([C@@H]2O[C@H](COP(=O)([O-])OP(=O)([O-])OC[C@H]3O[C@@H](N4C=NC5=C4N=CN=C5N)[C@H](O)[C@@H]3O)[C@@H](O)[C@H]2O)C=CC1
- H(+) (MNXM1; mnx:PROTON), H, charge 1, SMILES [H+]
- 7alpha,12alpha-dihydroxy-3-oxochol-4-en-24-oyl-CoA (MNXM8125; chebi:132977), C45H66N7O20P3S, charge -4, SMILES C[C@H](CCC(=O)SCCNC(=O)CCNC(=O)[C@H](O)C(C)(C)COP(=O)([O-])OP(=O)([O-])OC[C@H]1O[C@@H](N2C=NC3=C2N=CN=C3N)[C@H](O)[C@@H]1OP(=O)([O-])[O-])[C@H]1CC[C@H]2[C@@H]3[C@H](O)CC4=CC(=O)CC[C@]4(C)[C@H]3C[C@H](O)[C@]12C
EC numbers: 1.3.1.115 (3-oxocholoyl-CoA 4-desaturase)

The same reaction in each source database:
- KEGG R12109 (3-oxocholoyl-CoA Delta4-oxidoreductase): 7alpha,12alpha-Dihydroxy-3-oxochol-24-oyl-CoA + NAD+ <=> 7alpha,12alpha-Dihydroxy-3-oxochol-4-en-24-oyl-CoA + NADH + H+
- MetaCyc BAI3OXO-OXRED-RXN: 3-dehydrocholoyl-CoA + NAD+ => 7alpha,12alpha-dihydroxy-3-oxochol-4-en-24-oyl-CoA + NADH + H+
- Rhea 56664: 7alpha,12alpha-dihydroxy-3-oxochol-24-oyl-CoA + NAD(+) = 7alpha,12alpha-dihydroxy-3-oxochol-4-en-24-oyl-CoA + NADH + H(+)
- ModelSEED rxn19220 (BAI3OXO-OXRED-RXN.c): NAD + 3-oxo-choloyl-CoA = NADH + H+ + 3-oxo-delta4-cholyl-CoA
